a neolactoside nLc4Cer + UDP-alpha-D-galactose = a neolactoside IV(4)-alpha-Gal-nLc4Cer + UDP + H(+)
Rhea reaction RHEA:84923

Left side:
- a neolactoside nLc4Cer [β-D-Gal-(1→4)-β-D-GlcNAc-(1→3)-β-D-Gal-(1→4)-β-D-Glc-(1↔1')-Cer]: CHEBI:90376; formula C30H50N2O23R2, charge 0; SMILES *C(=O)N[C@@H](CO[C@@H]1O[C@H](CO)[C@@H](O[C@@H]2O[C@H](CO)[C@H](O)[C@H](O[C@@H]3O[C@H](CO)[C@@H](O[C@@H]4O[C@H](CO)[C@H](O)[C@H](O)[C@H]4O)[C@H](O)[C@H]3NC(C)=O)[C@H]2O)[C@H](O)[C@H]1O)[C@@H](*)O
- UDP-alpha-D-galactose [UDP-α-D-galactose(2−)]: CHEBI:66914; formula C15H22N2O17P2, charge -2; SMILES O=c1ccn([C@@H]2O[C@H](COP(=O)([O-])OP(=O)([O-])O[C@H]3O[C@H](CO)[C@H](O)[C@H](O)[C@H]3O)[C@@H](O)[C@H]2O)c(=O)[nH]1
Right side:
- a neolactoside IV(4)-alpha-Gal-nLc4Cer [α-D-galactosyl-(1→4)-β-D-galactosyl-(1→4)-N-acetyl-β-D-glucosaminyl-(1→3)-β-D-galactosyl-(1→4)-β-D-glucosyl-(1↔1')-ceramide]: CHEBI:144565; formula C36H60N2O28R2, charge 0; SMILES [1*][C@@H](O)[C@H](CO[C@@H]1O[C@H](CO)[C@@H](O[C@@H]2O[C@H](CO)[C@H](O)[C@H](O[C@@H]3O[C@H](CO)[C@@H](O[C@@H]4O[C@H](CO)[C@H](O[C@H]5O[C@H](CO)[C@H](O)[C@H](O)[C@H]5O)[C@H](O)[C@H]4O)[C@H](O)[C@H]3NC(C)=O)[C@H]2O)[C@H](O)[C@H]1O)NC([2*])=O
- UDP [UDP(3−)]: CHEBI:58223; formula C9H11N2O12P2, charge -3; SMILES O=c1ccn([C@@H]2O[C@H](COP(=O)([O-])OP(=O)([O-])[O-])[C@@H](O)[C@H]2O)c(=O)[nH]1
- H(+) [hydron]: CHEBI:15378; formula H, charge 1; SMILES [H+]
Reaction SMILES (left to right): *C(=O)N[C@@H](CO[C@@H]1O[C@H](CO)[C@@H](O[C@@H]2O[C@H](CO)[C@H](O)[C@H](O[C@@H]3O[C@H](CO)[C@@H](O[C@@H]4O[C@H](CO)[C@H](O)[C@H](O)[C@H]4O)[C@H](O)[C@H]3NC(C)=O)[C@H]2O)[C@H](O)[C@H]1O)[C@@H](*)O.O=C1C=CN([C@@H]2O[C@H](COP(=O)([O-])OP(=O)([O-])O[C@H]3O[C@H](CO)[C@H](O)[C@H](O)[C@H]3O)[C@@H](O)[C@H]2O)C(=O)N1>>[1*][C@@H](O)[C@H](CO[C@@H]1O[C@H](CO)[C@@H](O[C@@H]2O[C@H](CO)[C@H](O)[C@H](O[C@@H]3O[C@H](CO)[C@@H](O[C@@H]4O[C@H](CO)[C@H](O[C@H]5O[C@H](CO)[C@H](O)[C@H](O)[C@H]5O)[C@H](O)[C@H]4O)[C@H](O)[C@H]3NC(C)=O)[C@H]2O)[C@H](O)[C@H]1O)NC([2*])=O.O=C1C=CN([C@@H]2O[C@H](COP(=O)([O-])OP(=O)([O-])[O-])[C@@H](O)[C@H]2O)C(=O)N1.[H+]
Status: approved, chemically balanced.
General form of 1 reaction(s):
- a neolactoside nLc4Cer(d18:1(4E)) + UDP-alpha-D-galactose = a neolactoside IV(4)-alpha-Gal-nLc4Cer(d18:1(4E)) + UDP + H(+) (RHEA:86959)

Enzymes curated in Swiss-Prot (5 proteins, 5 organisms):
- Homo sapiens (Human): A4GALT, Lactosylceramide 4-alpha-galactosyltransferase (Q9NPC4; physiological direction left-to-right; experimental; PMID:26773500)
- Gorilla gorilla gorilla (Western lowland gorilla): A4GALT, Lactosylceramide 4-alpha-galactosyltransferase (Q9N290; physiological direction left-to-right; by similarity)
- Mus musculus (Mouse): A4galt, Lactosylceramide 4-alpha-galactosyltransferase (Q67BJ4; physiological direction left-to-right; by similarity)
- Pan troglodytes (Chimpanzee): A4GALT, Lactosylceramide 4-alpha-galactosyltransferase (Q9N291; physiological direction left-to-right; by similarity)
- Rattus norvegicus (Rat): A4galt, Lactosylceramide 4-alpha-galactosyltransferase (Q9JI93; physiological direction left-to-right; by similarity)

Literature: PMID:26773500
